MNXR104380: O-succinylhomoserine lyase (L-cysteine)

Reaction: H(+) + succinate + L,L-cystathionine = L-cysteine + O-succinyl-L-homoserine
Mass and charge balanced.
EC numbers: 2.5.1.48 (cystathionine gamma-synthase); 4.2.99.9 (Transferred entry: 2.5.1.48)

The same reaction in each source database:
- BiGG SHSL1 (O-succinylhomoserine lyase (L-cysteine)): L-Cystathionine + H+ + Succinate = L-Cysteine + O-Succinyl-L-homoserine
- BiGG SHSL1h (O-Succinyl-L-homoserine succinate-lyase (adding cysteine)): L-Cystathionine + H+ + Succinate = L-Cysteine + O-Succinyl-L-homoserine
- KEGG R03260 (O-succinyl-L-homoserine succinate-lyase (adding cysteine)): O-Succinyl-L-homoserine + L-Cysteine <=> L-Cystathionine + Succinate
- MetaCyc O-SUCCHOMOSERLYASE-RXN: O-succinyl-L-homoserine + L-cysteine <=> L-cystathionine + succinate + H+
- Rhea 20397: O-succinyl-L-homoserine + L-cysteine = L,L-cystathionine + succinate + H(+)
- SABIO-RK 3081: L-Cysteine + O-Succinyl-L-homoserine = Succinate + L-Cystathionine
- ModelSEED rxn15395 (O-Succinyl-L-homoserine succinate-lyase (adding cysteine); 4-O-succinyl-L-homoserine:L-cysteine S-(3-amino-3-carboxypropyl)transferase; Cystathionine gamma-synthase; O-succinyl-L-homoserine succinate-lyase (adding cysteine); O-succinylhomoserine (thiol)-lyase; O-succinylhomoserine lyase (L-cysteine); O-succinylhomoserine synthase; O-succinylhomoserine synthetase; O4-succinyl-L-homoserine:L-cysteine S-(3-amino-3-carboxypropyl)transferase; R03260; cystathionine gamma-synthase; cystathionine synthase; cystathionine synthetase; homoserine O-transsuccinylase; homoserine transsuccinylase): L-Cysteine + O-Succinyl-L-homoserine = Succinate + H+ + L-Cystathionine
- ModelSEED rxn28045 (O-succinylhomoserine (thiol)-lyase; 4-O-succinyl-L-homoserine:L-cysteine S-(3-amino-3-carboxypropyl)transferase; Cystathionine gamma-synthase; O-SUCCHOMOSERLYASE-RXN.d; O-Succinyl-L-homoserine succinate-lyase (adding cysteine); O-succinyl-L-homoserine succinate-lyase (adding cysteine); O-succinylhomoserine lyase (L-cysteine); O-succinylhomoserine synthase; O-succinylhomoserine synthetase; O4-succinyl-L-homoserine:L-cysteine S-(3-amino-3-carboxypropyl)transferase; cystathionine gamma-synthase; cystathionine synthase; cystathionine synthetase; homoserine O-transsuccinylase; homoserine transsuccinylase): L-Cysteine + O-Succinyl-L-homoserine = Succinate + H+ + L-Cystathionine
- VMH SHSL1: L-cysteine + O-Succinyl-L-homoserine => h + Succinate + L-cystathionine
- VMH SHSL1r: L-cysteine + O-Succinyl-L-homoserine => h + Succinate + L-cystathionine
